2-deoxy-D-ribose 1-phosphate degradation in Burkholderia orbicola (strain MC0-3)

Class: Carbohydrate degradation

Sub-pathway: D-glyceraldehyde 3-phosphate and acetaldehyde from 2-deoxy-alpha-D-ribose 1-phosphate
Step 2 of 2: Deoxyribose-phosphate aldolase, gene deoC (Bcenmc03_6946), UniProt B1KCV0, EC 4.1.2.4
  2-deoxy-D-ribose 5-phosphate = D-glyceraldehyde 3-phosphate + acetaldehyde [RHEA:12821]
  Location: Cytoplasm
  Evidence for the pathway: by sequence model
